ptger4a (ZFIN:ZDB-GENE-060222-1)
Organism: Danio rerio
Type: Gene Ontology causal activity model

Annotated activities:
- ptger4a acts causally upstream of or within T cell differentiation in thymus [mutant phenotype: PMID 17579056]
- ptger4a acts causally upstream of or within embryonic liver development [genetic interaction: PMID 24530296]
- ptger4a acts causally upstream of or within exocrine pancreas development [mutant phenotype: PMID 24530296]
- ptger4a acts causally upstream of or within cell migration involved in gastrulation [mutant phenotype: PMID 16391234]
- ptger4a acts causally upstream of or within hematopoietic progenitor cell differentiation [mutant phenotype: PMID 17579056]
- ptger4a has prostaglandin E receptor activity [direct assay: PMID 23770421]